Ume6p/Ime1p complex
Organism: Saccharomyces cerevisiae S288C
Source: CYC2008 curated catalogue

Subunits:
- IME1
- UME6

Method: Two-hybrid
References: PMID 8628320